AKIRIN2 (Homo sapiens): relations recorded in PhosphoSitePlus

AKIRIN2 has its phosphorylation controlled by CDK2 [PMID 18669648, 18691976, 18847512, 19276368, 19651622, 19664994 and 28 more].